2-phosphinomethylmalate synthase
KEGG ortholog K12910
Symbol: pmmS
EC: 2.3.3.18

Reactions catalysed
- 3-(Hydrohydroxyphosphoryl)pyruvate + Acetyl-CoA + H2O <=> 2-Phosphinomethylmalate + CoA (R08870)

Pathways
- Phosphonate and phosphinate metabolism (map00440)
- Biosynthesis of secondary metabolites (map01110)

Functional classification
- Enzymes > 2. Transferases > 2.3  Acyltransferases > 2.3.3  Acyl groups converted into alkyl groups on transfer > 2.3.3.18  2-phosphinomethylmalate synthase

References
- Metcalf WW and van der Donk WA. Biosynthesis of phosphonic and phosphinic acid natural products. Annu Rev Biochem 78:65-94 (2009) doi:10.1146/annurev.biochem.78.091707.100215
- Shimotohno KW et al. Purification and characterization of citrate synthase from Streptomyces hygroscopicus SF-1293 and comparison of its properties with those of 2-phosphinomethylmalic acid synthase. Agric Biol Chem 54:463-70 (1990) PMID:1368511
